Possible Homo sapiens genes, matched automatically to the figure's text: WNT1, WNT5A, WNT6, WNT7A, WNT8A, WNT8B, WNT10B, WNT2B, WNT16, WNT2, WNT3, WNT7B, WNT11, WNT9A, WNT9B, WNT4, WNT10A, WNT5B, WNT3A, DKK1, GSK3B, TNFSF11, PTH1R, TNFRSF11A, SRC

Caption: Targeting the osteogenic niche to treat breast cancer bone metastasis. Breast cancer bone metastases remain incurable once osteolytic lesions have developed. Palliative treatment often includes the administration of osteoclast-targeted, anti-resorptive agents including bisphosphonates (e.g., Zoledronic acid) or the anti-RANKL antibody Denosumab to prevent the cancer-induced bone resorption. These two agents are the only approved treatments for cancer induced bone disease (indicated by green box). Additionally, c-Src (Dasatinib) and Cathepsin-K (Odanacatib) inhibitors are under investigation for the treatment of breast cancer bone metastasis. As these anti-resorptive agents are not able to restore the cancer-induced bone loss, augmenting osteoblast function by anabolic treatments has been proposed as a potential therapeutic approach and several agents are investigated experimentally and/or in clinical trials. Bone anabolic treatments including the administration of a recombinant fragment of PTH (Teriparatide; Forteo/Forsteo) or Parathyroid hormone related protein (PTHrP; Abaloparatide) are approved for the treatment of osteoporosis. However, these drugs cannot be prescribed for patients with bone metastases. Another bone anabolic agent Romosozumab, an antibody against the Wnt signaling inhibitor Sclerostin, increases bone formation and bone mass by activating the Wnt pathway in osteoblasts. Similarly, Dkk-1 inhibitors (e.g., BHQ880) allow active Wnt signaling in osteoblasts thereby increasing osteoblast activity. Inhibition of Activin-A signaling has been shown to prevent cancer-induced bone destruction. Additionally, Activin-A inhibitors (e.g., Sotatercept) have been shown to stimulate osteoblastogenesis while decreasing osteoclast activity to promote bone formation. Hence, they could potentially be a novel approach for the treatment of cancer induced bone disease.
Paper: The Endosteal Niche in Breast Cancer Bone Metastasis. Marie-Therese Haider, et al. Front Oncol. 2020;10:335. PMC7082928, F3
Pathway figure: Targeting the osteogenic niche to treat breast cancer bone metastasis
